Organism: Lacticaseibacillus paracasei (strain ATCC 334 / BCRC 17002 / CCUG 31169 / CIP 107868 / KCTC 3260 / NRRL B-441) (Lactobacillus paracasei)

Sub-pathway: carbamoyl phosphate from bicarbonate
Step 1 of 1: Carbamoyl phosphate synthase large chain, gene carB (LSEI_1452), UniProt Q038Z2, EC 6.3.4.16, 6.3.5.5
  hydrogencarbonate + L-glutamine + 2 ATP + H2O = carbamoyl phosphate + L-glutamate + 2 ADP + phosphate + 2 H(+) [RHEA:18633]
  hydrogencarbonate + NH4(+) + 2 ATP = carbamoyl phosphate + 2 ADP + phosphate + 2 H(+) [RHEA:18029]
  Cofactors: Mg(2+), Mn(2+)
  Function: Large subunit of the glutamine-dependent carbamoyl phosphate synthetase (CPSase). CPSase catalyzes the formation of carbamoyl phosphate from the ammonia moiety of glutamine, carbonate, and phosphate donated by ATP, constituting the first step of 2 biosynthetic pathways, one leading to arginine and/or urea and the other to pyrimidine nucleotides. The large subunit (synthetase) binds the substrates ammonia (free or transferred from glutamine from the small subunit), hydrogencarbonate and ATP and carries out an ATP-coupled ligase reaction, activating hydrogencarbonate by forming carboxy phosphate which reacts with ammonia to form carbamoyl phosphate.
  Evidence for the pathway: by sequence model

Sub-pathway: L-arginine from L-ornithine and carbamoyl phosphate
Step 2 of 3: Argininosuccinate synthase, gene argG (LSEI_2811), UniProt Q033U7, EC 6.3.4.5
  L-citrulline + L-aspartate + ATP = 2-(N(omega)-L-arginino)succinate + AMP + diphosphate + H(+) [RHEA:10932]
  Location: Cytoplasm
  Evidence for the pathway: by sequence model
Step 3 of 3: Argininosuccinate lyase, gene argH (LSEI_2812), UniProt Q033U6, EC 4.3.2.1
  2-(N(omega)-L-arginino)succinate = fumarate + L-arginine [RHEA:24020]
  Location: Cytoplasm
  Evidence for the pathway: by sequence model

Pathway: L-arginine biosynthesis (amino-acid biosynthesis) in Lacticaseibacillus paracasei (strain ATCC 334 / BCRC 17002 / CCUG 31169 / CIP 107868 / KCTC 3260 / NRRL B-441) (Lactobacillus paracasei).
